CBSS-335283.3.peg.454 (SEED subsystem)

Functional roles, each with the reactions it catalyses.

DNA topoisomerase I (EC 5.99.1.2)
  (nothing) <=> DNA replication (rxn13783)
Single-stranded DNA-binding protein
  (nothing) <=> DNA replication (rxn13783)

Class: Clustering-based subsystems